Reaction: N-acetyl-L-glutamate 5-semialdehyde (MNXM1062) + NADP(+) (MNXM5) + phosphate (MNXM9) = N-acetyl-L-gamma-glutamyl-phosphate (MNXM12356) + NADPH (MNXM738702)
Not balanced or not checked.
Compounds:
- N-acetyl-L-glutamate 5-semialdehyde (MNXM1062; chebi:29123), C7H10NO4, charge -1, SMILES CC(=O)N[C@@H](CCC=O)C(=O)[O-]
- NADP(+) (MNXM5; chebi:58349), C21H25N7O17P3, charge -3, SMILES NC(=O)C1=CC=C[N+]([C@@H]2O[C@H](COP(=O)([O-])OP(=O)([O-])OC[C@H]3O[C@@H](N4C=NC5=C4N=CN=C5N)[C@H](OP(=O)([O-])[O-])[C@@H]3O)[C@@H](O)[C@H]2O)=C1
- phosphate (MNXM9; chebi:43474), HO4P, charge -2, SMILES [H]OP(=O)([O-])[O-]
- N-acetyl-L-gamma-glutamyl-phosphate (MNXM12356; seedM:cpd16822)
- NADPH (MNXM738702; chebi:57783), C21H26N7O17P3, charge -4, SMILES NC(=O)C1=CN([C@@H]2O[C@H](COP(=O)([O-])OP(=O)([O-])OC[C@H]3O[C@@H](N4C=NC5=C4N=CN=C5N)[C@H](OP(=O)([O-])[O-])[C@@H]3O)[C@@H](O)[C@H]2O)C=CC1

The same reaction in each source database:
- ModelSEED: NADPH + N-acetyl-L-gamma-glutamyl-phosphate = NADP + Phosphate + 2-Acetamido-5-oxopentanoate

Names: N-acetyl-gamma-glutamyl-phosphate reductase; ARG5_2

Source identifiers: ModelSEED rxn12857
MetaNetX MNXR137166
